oxalate degradation VI

4 reactions in ModelSEED biochemistry, ordered through shared intermediates.

1. Formate:NAD+ oxidoreductase (rxn00371): NAD + Formate <=> NADH + CO2. EC 1.17.1.9, 1.2.1.2
2. Oxalate:CoA ligase (AMP-forming) (rxn01135): ATP + CoA + Oxalate <=> PPi + AMP + Oxalyl-CoA. EC 6.2.1.8
3. oxalyl-CoA carboxy-lyase (formyl-CoA-forming) (rxn01395): H+ + Oxalyl-CoA <=> CO2 + Formyl-CoA. EC 4.1.1.8
4. Formyl-CoA hydrolase (rxn00372): H2O + Formyl-CoA => CoA + Formate + H+. EC 3.1.2.10

Classes: Oxalate Degradation; Carboxylate Degradation; Degradation/Utilization/Assimilation

Contains: formate oxidation to CO2